MNXR154536: Transport of AlaHisAla, Extracellular

Reaction: PMF [side 1] + Ala-His-Ala [side 1] = PMF [side 2] + Ala-His-Ala [side 2]
Mass and charge balanced. Transport between compartments.
Compounds:
- PMF (MNXM01; mnx:PMF), H, charge 1, SMILES [H+]
- Ala-His-Ala (MNXM744602; chebi:158202), C12H19N5O4, charge 0, SMILES C[C@H](N)C(=O)N[C@@H](CC1=CN=CN1)C(=O)N[C@@H](C)C(=O)O

The same reaction in each source database:
- BiGG ALAHISALAt (Transport of AlaHisAla, Extracellular): H+ [cytosol] + Alanyl-Histidyl-Alanine [cytosol] = H+ [extracellular] + Alanyl-Histidyl-Alanine [extracellular]
- VMH ALAHISALAt: h [extracellular] + Alanyl-Histidyl-Alanine [extracellular] => h [cytosol] + Alanyl-Histidyl-Alanine [cytosol]
